Pathway: chorismate biosynthesis
Organism: Dickeya chrysanthemi (Pectobacterium chrysanthemi) (Erwinia chrysanthemi)

Class: Metabolic intermediate biosynthesis

Sub-pathway: chorismate from D-erythrose 4-phosphate and phosphoenolpyruvate
Step 5 of 7: Shikimate kinase 2, gene aroL, UniProt P10880, EC 2.7.1.71
  shikimate + ATP = 3-phosphoshikimate + ADP + H(+) [RHEA:13121]
  Cofactors: Mg(2+)
  Regulation: Inhibited by chloride and sulfate ions.
  Location: Cytoplasm
